Cyclic AMP
Bombyx mori, Comparative Toxicogenomics Database, MeSH D000242

Interactions in context:
- [Chlorpromazine binds to and results in decreased activity of OAMB protein] inhibits the reaction [Octopamine results in increased abundance of Cyclic AMP] (PMID 17201769)
- [Mianserin binds to and results in decreased activity of OAMB protein] inhibits the reaction [Octopamine results in increased abundance of Cyclic AMP] (PMID 17201769)
- [Yohimbine binds to and results in decreased activity of OAMB protein] inhibits the reaction [Octopamine results in increased abundance of Cyclic AMP] (PMID 17201769)
- Chlorpromazine inhibits the reaction [[Octopamine binds to and affects the activity of OCTBETA2R protein] which results in increased abundance of Cyclic AMP] (PMID 20417278)
- [Octopamine binds to and affects the activity of OCTBETA2R protein] which results in increased abundance of Cyclic AMP (PMID 20417278)
